MLLT1
Type: protein
Organism: Homo sapiens
Identifier: Q03111
Protein name: Protein ENL

Curated causal relations that act on it:
1. P-TEFb (complex: CCNT1, CDK9) destabilizes MLLT1 by phosphorylation.
  Evidence (PMID 17135274; Homo sapiens, HEK-293 cell): Phosphorylation of Af9 and Enl by P-TEFb promotes their proteolysis